MNXR200379: reaction in the MetaNetX namespace

Reaction: (L-asparaginyl)adenylate + tRNAAsn = an L-asparaginyl-[tRNAAsn] + AMP
Not balanced or not checked.
Compounds:
- (L-asparaginyl)adenylate (MNXM1132184; metacycM:CPD-22724), C14H20N7O9P, charge 0, SMILES NC(=O)C[C@H]([NH3+])C(=O)OP(=O)([O-])OC[C@H]1O[C@@H](N2C=NC3=C2N=CN=C3N)[C@H](O)[C@@H]1O
- tRNAAsn (MNXM90665; metacycM:ASN-tRNAs), C28H34N11O21P3*, charge -3, SMILES [*]OP(=O)([O-])OC[C@H]1O[C@@H](N2C=CC(N)=NC2=O)[C@H](O)[C@@H]1OP(=O)([O-])OC[C@H]1O[C@@H](N2C=CC(N)=NC2=O)[C@H](O)[C@@H]1OP(=O)([O-])OC[C@H]1O[C@@H](N2C=NC3=C(N)N=CN=C32)[C@H](O)[C@@H]1O
- an L-asparaginyl-[tRNAAsn] (MNXM163775; metacycM:Charged-ASN-tRNAs), C32H41N13O23P3*, charge -2, SMILES [*]OP(=O)([O-])OC[C@H]1O[C@@H](N2C=CC(N)=NC2=O)[C@H](O)[C@@H]1OP(=O)([O-])OC[C@H]1O[C@@H](N2C=CC(N)=NC2=O)[C@H](O)[C@@H]1OP(=O)([O-])OC[C@H]1O[C@@H](N2C=NC3=C(N)N=CN=C32)[C@H](OC(=O)[C@@H]([NH3+])CC(N)=O)[C@@H]1O
- AMP (MNXM728294; chebi:456215), C10H12N5O7P, charge -2, SMILES NC1=NC=NC2=C1N=CN2[C@@H]1O[C@H](COP(=O)([O-])[O-])[C@@H](O)[C@H]1O

The same reaction in each source database:
- MetaCyc RXN-23908: (L-asparaginyl)adenylate + tRNAAsn => an L-asparaginyl-[tRNAAsn] + AMP + H+
